Category: other_ic
Organism: Homo sapiens
Source: scConnect, type

Members (53):
ANO1, AQP1, AQP10, AQP11, AQP2, AQP3, AQP4, AQP5, AQP6, AQP7, AQP8, AQP9, CFTR, CLCN1, CLCN2, CLCN3, CLCN4, CLCN5, CLCN6, CLCN7, CLCNKA, CLCNKB, GJA1, GJA10, GJA3, GJA4, GJA5, GJA8, GJA9, GJB1, GJB2, GJB3, GJB4, GJB5, GJB6, GJB7, GJC1, GJC2, GJC3, GJD2, GJD3, GJD4, GJE1, MIP, NALCN, ORAI1, ORAI2, ORAI3, PANX1, PANX2
PANX3, PIEZO1, PIEZO2